Organism: Bacillus subtilis 168
Source: DBTBS 4.1

Genes; Synonyms; Direction; Genome position; function, COG ID and conserved groups, where given
yaaA; +; 3206..3421; COG2501S; yaaA-BAC
recF; +; 3437..4549; COG1195L; recF-BAC
yaaB; +; 4567..4812
gyrB; novA; +; 4867..6783; COG0187L; parE-BAC-1 parE-STR
Operon evidence: S1 nuclease experiments; transcriptional and expression experiments
Reference: Ogasawara N, et al. (1985), Moriya S, et al. (1985)
Comments: Internal promoter inside recF. Northern blotting results in BSORF show various transcripts in this region.
Binding factor
Regulation; Location; Absolute position; Binding seq.(cis-element); Experimental evidence
SigA; Promoter; -41:+11; 3139..3190; CCCTTTCCCTAATTCGTTTTTTTTTAGTACAATTAGATATTAGTGATATTTG
Ogasawara N, et al. (1985): S1
SigA; Promoter; -51:+19; 3599..3668; TCAAATGACAAAGAACTTATACGGTGGGACAAAGACTATGCTAAAATAGAGGGAAGAGTGATGAAGCAAA
Ogasawara N, et al. (1985): S1
Terminator sequence; Absolute position; Position from stop codon; Free energy [kcal/mol]
Downstream of
AAAAAGCCTTATTTCCAATAAGAAATAAGGCTTTTTTCTGAACAAG >>>>>>>>>> <<<<<<<<<<
gyrB

Regulated operon: yaaA-recF-yaaB-gyrB
